L-arginine degradation via ADI pathway in Bacillus cereus (strain 03BB102)

Class: Amino-acid degradation

Sub-pathway: carbamoyl phosphate from L-arginine
Step 2 of 2: Ornithine carbamoyltransferase, gene arcB (BCA_4241), UniProt C1ER02, EC 2.1.3.3
  carbamoyl phosphate + L-ornithine = L-citrulline + phosphate + H(+) [RHEA:19513]
  Location: Cytoplasm
  Evidence for the pathway: by sequence model
